Relations between molecules in a Homo sapiens pathway from PathBank.
The pairs below are inferred automatically from reactions and complexes. Any citations are for those, not for the pair itself.

- histamine affects HRH1 [PMID 2419744, 11238657, 12147327, 16354729, 18360087, 23333628].
- 1-phosphatidyl-1D-myo-inositol 4,5-bisphosphate is consumed under control of PLCB1 [PMID 11672421, 11752597, 15219998, 15343367, 17376402].
- 1-phosphatidyl-1D-myo-inositol 4,5-bisphosphate is used to produce 1D-myo-inositol 1,4,5-trisphosphate [PMID 7486687, 10579907, 11399424, 11672421, 11752597, 13678960 and 5 more]; 1,2-diacyl-sn-glycerol.
- PLCB1 controls production of 1D-myo-inositol 1,4,5-trisphosphate [PMID 1319997, 1328213, 1708307, 2558572, 3144974, 7683662 and 35 more]; 1,2-diacyl-sn-glycerol [PMID 1333955, 1374290, 1376928, 1599430, 1644792, 1705565 and 20 more].
- ITPR1 controls transport of the chemical calcium(2+) [PMID 1693919, 11413485, 12471263, 15545263, 16920709, 17429043 and 5 more].
- Found in complexes with one another: GNAQ, GNB1, GNG2, HRH1 [PMID 7972043, 9238069, 10518015, 15004227, 15782186, 16099817 and 3 more].
- GNAQ interacts with PLCB1 [PMID 11753430, 12193606, 16754659].
- NFKB1 interacts with PRKCB.

Genes (8): GNAQ, GNB1, GNG2, HRH1, ITPR1, NFKB1, PLCB1, PRKCB
Small molecules (5): 1,2-diacyl-sn-glycerol; 1-phosphatidyl-1D-myo-inositol 4,5-bisphosphate; 1D-myo-inositol 1,4,5-trisphosphate; calcium(2+); histamine

Pathway: Olopatadine H1-Antihistamine Action